Curated chemical-gene interactions, Comparative Toxicogenomics Database
Organism: Caenorhabditis elegans

Effects on cell and tissue processes:
- the compound results in decreased hatching, in Ovum (PMID 26987796)

Compound: Amitrole (MeSH D000640)
